a tRNA precursor (cpd42006) in ModelSEED biochemistry

Consumed in:
- ATP + 2 CTP + a tRNA precursor <=> 3 PPi + a tRNA with a 3' CCA end (rxn48906)
- 2 CTP + a tRNA precursor <=> 2 PPi + a tRNA with a 3' CC end (rxn54778)